Indomethacin
Cavia porcellus, Comparative Toxicogenomics Database, MeSH D007213

Indomethacin results in increased expression of mRNA:
- DDIT3, HSPA5 (PMID 15131590)

Indomethacin results in increased expression of protein:
- DDIT3, HSPA5 (PMID 15131590)

Indomethacin results in increased activity of protein:
- XBP1 (PMID 15131590)

Interactions in context:
- Indomethacin results in increased cleavage of and results in increased activity of and affects the localization of ATF6 protein (PMID 15131590)
- Indomethacin inhibits the reaction [[KNG1 protein results in increased activity of BDKRB2 protein] which results in increased secretion of Adenosine Triphosphate] (PMID 20135098)
- Indomethacin inhibits the reaction [EDN1 protein results in increased secretion of 6-Ketoprostaglandin F1 alpha] (PMID 12056553)
- Indomethacin binds to and affects the folding of and results in decreased activity of [Leukotriene B4 binds to [PTGR1 protein binds to PTGR2 protein]] (PMID 16916844)
- Indomethacin inhibits the reaction [TAC1 protein results in increased secretion of Adenosine Triphosphate] (PMID 20736509)

Effects on cell and tissue processes:
- Indomethacin inhibits the reaction [Imiquimod inhibits the reaction [Carbachol results in increased positive regulation of smooth muscle contraction]], in Trachea (PMID 27084847)
- FPL 55712 inhibits the reaction [[Ovalbumin results in increased susceptibility to Indomethacin] which results in increased smooth muscle contraction], in Trachea, Muscle, Smooth (PMID 7257821)
- [Ovalbumin results in increased susceptibility to Indomethacin] which results in increased smooth muscle contraction, in Trachea, Muscle, Smooth (PMID 7257821)
